# Leu_leader regulon

Organism: Erwinia amylovora ATCC 49946
Source: RegPrecise 3
Regulator type: RNA regulatory element
Size: 4 genes in 1 operons
Method: comparative genomics reconstruction; positions are relative to the first gene's start codon

Regulated operons:
- leuA-leuB-leuC-leuD. Element: TATAAGGTTTGAGCC... at -193 (score 92.4). Genes: leuA (EAM_0683): 2-isopropylmalate synthase (EC 2.3.3.13); leuB (EAM_0682): 3-isopropylmalate dehydrogenase (EC 1.1.1.85); leuC (EAM_0681): 3-isopropylmalate dehydratase large subunit (EC 4.2.1.33); leuD (EAM_0680): 3-isopropylmalate dehydratase small subunit (EC 4.2.1.33).

Biological process: Branched-chain amino acid biosynthesis
Regulator family: RF00512
Regulog: Leu_leader - Enterobacteriales
